Pathway figure: Potential mechanism of Fusobacterium-associated CRC
Paper: Fusobacterium and Colorectal Cancer. Ziwei Zhou, et al. Front Oncol. 2018;8:371. PMC6196248, F1
Possible Homo sapiens genes, matched automatically to the figure's text: CTNNB1, CDH1, BTG3

Caption: Potential mechanism of Fusobacterium-associated CRC. Mutant epithelial cells cause local intestinal barrier impairment, which gives Fusobacterium the opportunity for adherence and subsequent invasion into epithelial cells. Once FadA, a membrane protein of Fusobacterium, combines with E-cadherin and is internalized by epithelial cells, the β-catenin signaling pathway is activated. Phosphorylated β-catenin would enter the cell nucleus from cytoplasm and promote NF-κB genes, pro-inflammatory genes and the expression of many other oncogenes. Moreover, the microenvironment of malignancies is anoxic and acidic, which would be more suitable for Fusobacterium reproduction compared to other bacteria. The metabolites of aggregated Fusobacterium. Then recruit MDSCs, in turn suppressing anti-tumor immunity and promote CRC carcinogenesis.
